Curated chemical-gene interactions, Comparative Toxicogenomics Database
Organism: Homo sapiens

The compound results in increased expression of mRNA:
- MYC, TERT (PMID 18045574)

Compound: 5-fluoropyrimidin-2-one beta-ribofuranoside (MeSH C059356)
